Acetylcysteine (part 17 of 23)
Homo sapiens, Comparative Toxicogenomics Database, MeSH D000111

- Acetylcysteine inhibits the reaction [hydroquinone results in increased lactate dehydrogenase activity], in Lymphocytes, Cell Line, Transformed, Extracellular Fluid (PMID 36646296)
- Acetylcysteine inhibits the reaction [Silver analog results in decreased lactate dehydrogenase activity], in Umbilicus, Endothelial Cells, Cell Line, Tumor (PMID 24463055)
- Acetylcysteine results in increased lactate dehydrogenase activity, in Lymphocytes, Cell Line, Transformed, Extracellular Fluid (PMID 36646296)
- Acetylcysteine inhibits the reaction [[Acrolein affects lipid catabolic process] which results in increased abundance of Lipid Peroxides], in Cornea, Stromal Cells, Fibroblasts, Cells, Cultured (PMID 33421550)
- Acetylcysteine inhibits the reaction [[Cadmium Chloride results in increased abundance of Cadmium] which results in increased lipid catabolic process], in Tongue, Epithelial Cells, Cell Line, Tumor (PMID 31319114)
- Acetylcysteine inhibits the reaction [[Chlorpyrifos affects lipid catabolic process] which results in increased abundance of Malondialdehyde], in MCF-7 Cells (PMID 33930485)
- Acetylcysteine inhibits the reaction [[Chlorpyrifos affects lipid catabolic process] which results in increased abundance of Malondialdehyde], in Breast, Cell Line, Tumor (PMID 33930485)
- Acetylcysteine inhibits the reaction [[Cisplatin affects lipid catabolic process] which results in increased abundance of Malondialdehyde], in Mesangial Cells, Cells, Cultured (PMID 29962303)
- Acetylcysteine inhibits the reaction [[Endosulfan affects lipid catabolic process] which results in increased abundance of Malondialdehyde], in Human Umbilical Vein Endothelial Cells (PMID 32044604)
- Acetylcysteine inhibits the reaction [[Glyphosate affects lipid catabolic process] which results in increased abundance of Malondialdehyde], in Neurons, Cell Line, Tumor (PMID 31874349)
- Acetylcysteine inhibits the reaction [[Hydrogen Peroxide affects lipid catabolic process] which results in increased abundance of Malondialdehyde], in Retinal Pigment Epithelium, Cell Line (PMID 31157476)
- Acetylcysteine inhibits the reaction [[Rotenone affects lipid catabolic process] which results in increased abundance of 4-hydroxy-2-nonenal], in Placenta, Cell Line, Tumor (PMID 32092105)
- Acetylcysteine inhibits the reaction [[Rotenone affects lipid catabolic process] which results in increased abundance of 4-hydroxy-2-nonenal], in Placenta, Cell Line, Tumor, Trophoblasts (PMID 32092105)
- Acetylcysteine inhibits the reaction [[sodium arsenite affects lipid catabolic process] which results in increased abundance of Malondialdehyde], in HaCaT Cells (PMID 31004932)
- Acetylcysteine inhibits the reaction [Sodium Fluoride results in increased lipid catabolic process], in Lung, Cell Line, Tumor (PMID 28012895)
- Acetylcysteine inhibits the reaction [[Valproic Acid affects lipid catabolic process] which results in increased abundance of Malondialdehyde], in Hepatocytes, Cell Line (PMID 33007364)
- Acetylcysteine inhibits the reaction [Valproic Acid results in increased lipid droplet formation], in Hepatocytes, Cell Line (PMID 33007364)
- Acetylcysteine inhibits the reaction [[acetamiprid co-treated with Agrochemicals] results in increased lipid oxidation], in Trophoblasts, Cell Line, Transformed (PMID 31935421)
- Acetylcysteine inhibits the reaction [[[acetamiprid co-treated with Agrochemicals] results in increased lipid oxidation] which results in increased abundance of Thiobarbituric Acid Reactive Substances], in Trophoblasts, Cell Line, Transformed (PMID 31935421)
- Acetylcysteine inhibits the reaction [Chlorpyrifos results in increased lipid oxidation], in Lymphocytes, Cell Line, Tumor (PMID 26257840)
- Acetylcysteine inhibits the reaction [[Chlorpyrifos results in increased lipid oxidation] which results in increased abundance of Malondialdehyde], in Lymphocytes, Cell Line, Tumor (PMID 26257840)
- Acetylcysteine inhibits the reaction [Hydrogen Peroxide results in increased lipid oxidation], in Caco-2 Cells (PMID 29854080)
- Acetylcysteine inhibits the reaction [[Hydrogen Peroxide results in increased lipid oxidation] which results in increased abundance of Malondialdehyde], in Caco-2 Cells (PMID 29854080)
- Acetylcysteine inhibits the reaction [mancozeb results in increased lipid oxidation], in Lymphocytes, Cells, Cultured (PMID 27235710)
- Acetylcysteine inhibits the reaction [[mancozeb results in increased lipid oxidation] which results in increased abundance of Thiobarbituric Acid Reactive Substances], in Lymphocytes, Cells, Cultured (PMID 27235710)
- Acetylcysteine inhibits the reaction [Paraquat results in increased lipid oxidation], in Lymphocytes (PMID 32527420)
- Acetylcysteine inhibits the reaction [[Paraquat results in increased lipid oxidation] which results in increased abundance of Thiobarbituric Acid Reactive Substances], in Lymphocytes (PMID 32527420)
- Acetylcysteine inhibits the reaction [sodium arsenite results in increased lipid oxidation], in THP-1 Cells, Macrophages (PMID 31150806)
- Acetylcysteine inhibits the reaction [[sodium arsenite results in increased lipid oxidation] which results in increased abundance of Malondialdehyde], in THP-1 Cells, Macrophages (PMID 31150806)
- Acetylcysteine inhibits the reaction [tetrabromobisphenol A results in increased lipid oxidation], in Hepatocytes, Cell Line (PMID 30951941)
- Acetylcysteine inhibits the reaction [[tetrabromobisphenol A results in increased lipid oxidation] which results in increased abundance of Malondialdehyde], in Hepatocytes, Cell Line (PMID 30951941)
- Acetylcysteine inhibits the reaction [[Vehicle Emissions results in increased abundance of Particulate Matter] which results in increased lipid oxidation], in A549 Cells (PMID 37832483)
- Acetylcysteine inhibits the reaction [[Vehicle Emissions results in increased abundance of Particulate Matter] which results in increased lipid oxidation], in Bronchi, Epithelial Cells, Cell Line, Transformed (PMID 37832483)
- Acetylcysteine results in decreased lipid oxidation, in Erythrocytes (PMID 24577230)
- [Acetylcysteine results in decreased lipid oxidation] which results in decreased abundance of Malondialdehyde, in Erythrocytes (PMID 24577230)
- [Acetylcysteine results in increased positive regulation of glutathione biosynthetic process] inhibits the reaction [Heptachlor results in increased lipid oxidation], in Kidney Tubules, Proximal, Epithelial Cells, Cell Line, Transformed (PMID 30719927)
- [Acetylcysteine results in increased positive regulation of glutathione biosynthetic process] inhibits the reaction [[Heptachlor results in increased lipid oxidation] which results in increased abundance of Malondialdehyde], in Kidney Tubules, Proximal, Epithelial Cells, Cell Line, Transformed (PMID 30719927)
- Acetylcysteine inhibits the reaction [Paraquat results in decreased lysosomal membrane organization], in Lymphocytes (PMID 32527420)
- [Acetylcysteine co-treated with Chloroquine] results in increased lysosome, in Lung, Cell Line, Transformed (PMID 39701484)
- Acetylcysteine inhibits the reaction [1,12-benzoperylene results in decreased lysosome], in Lung, Cell Line, Transformed (PMID 39701484)
- Acetylcysteine inhibits the reaction [[4-hydroxy-2-nonenal results in increased lysosome organization] which results in increased lysosome], in HeLa Cells (PMID 35550146)
- Acetylcysteine inhibits the reaction [[Copper co-treated with di-2-pyridylketone-4,4-dimethyl-3-thiosemicarbazone] results in decreased lysosome organization], in Brain, Cell Line, Tumor (PMID 21750178)
- Acetylcysteine affects the reaction [Morphine results in increased MAPK cascade], in Brain, Epithelial Cells, Cell Line, Tumor (PMID 19292871)
- Acetylcysteine inhibits the reaction [[ABBV-744 affects regulation of mitochondrial membrane potential] which results in increased membrane depolarization], in Stomach, Cell Line, Tumor, Mitochondria (PMID 37769529)
- [Acetylcysteine co-treated with ferric chloride] promotes the reaction [Cyclosporine results in increased membrane lipid catabolic process], in Microsomes, Liver (PMID 2018556)
- Acetylcysteine inhibits the reaction [[Acetaminophen results in increased membrane lipid catabolic process] which results in increased abundance of Malondialdehyde], in Hep G2 Cells (PMID 26801986)
- Acetylcysteine inhibits the reaction [beta-lapachone results in increased membrane lipid catabolic process], in Colon, Cell Line, Tumor (PMID 38218311)
- Acetylcysteine inhibits the reaction [Cyclosporine results in increased membrane lipid catabolic process], in Microsomes, Liver (PMID 2018556)
- Acetylcysteine inhibits the reaction [chloroquine diphosphate results in increased micronucleus organization], in Spleen, Leukocytes, Cell Line (PMID 38311193)
- Acetylcysteine inhibits the reaction [Epinephrine results in increased micronucleus organization], in HL-60 Cells (PMID 32305330)
- Acetylcysteine inhibits the reaction [INS protein results in increased micronucleus organization], in HL-60 Cells (PMID 32305330)
- Acetylcysteine inhibits the reaction [Acrolein results in increased mitochondrial depolarization], in Cornea, Stromal Cells, Fibroblasts, Cells, Cultured, Mitochondria (PMID 33421550)
- Acetylcysteine inhibits the reaction [[diallyl trisulfide affects regulation of mitochondrial membrane potential] which results in increased mitochondrial depolarization], in A549 Cells, Mitochondria (PMID 38821455)
- Acetylcysteine inhibits the reaction [[diallyl trisulfide affects regulation of mitochondrial membrane potential] which results in increased mitochondrial depolarization], in Lung, Cell Line, Tumor, Mitochondria (PMID 38821455)
- Acetylcysteine inhibits the reaction [farrerol results in increased mitochondrial depolarization], in Lung, Cell Line, Tumor, Mitochondria (PMID 35833306)
- Acetylcysteine inhibits the reaction [farrerol results in increased mitochondrial depolarization], in A549 Cells (PMID 35833306)
- Acetylcysteine inhibits the reaction [Imatinib Mesylate results in increased mitochondrial depolarization], in Hep G2 Cells, Mitochondria (PMID 35190838)
- Acetylcysteine inhibits the reaction [pendulone results in increased mitochondrial depolarization], in Lung, Cell Line, Tumor, Mitochondria (PMID 35288263)
- Acetylcysteine inhibits the reaction [sepantronium results in increased mitochondrial depolarization], in K562 Cells, Mitochondria (PMID 31837377)
- Acetylcysteine inhibits the reaction [glabridin results in decreased mitochondrial electron transport, ubiquinol to cytochrome c], in Prostate, Cell Line, Tumor (PMID 36029289)
- [Acetylcysteine co-treated with altertoxin II] affects mitochondrial membrane organization, in THP-1 Cells, Mitochondrial Membranes (PMID 32022557)
- [lipopolysaccharide, E coli O55-B5 co-treated with Acetylcysteine co-treated with altertoxin II] affects mitochondrial membrane organization, in THP-1 Cells, Mitochondrial Membranes (PMID 32022557)
- Acetylcysteine inhibits the reaction [1-Methyl-4-phenylpyridinium results in decreased mitochondrion organization], in Neurons, Cell Line, Tumor (PMID 21615675)
- Acetylcysteine inhibits the reaction [tri-o-cresyl phosphate affects mitochondrion organization], in Neurons, Cell Line, Tumor, Mitochondria (PMID 33617914)
- Acetylcysteine inhibits the reaction [[Plant Extracts affects mitotic cell cycle] which results in decreased mitotic G1 phase], in Tongue, Cell Line, Tumor (PMID 31157515)
- Acetylcysteine inhibits the reaction [[Plant Extracts affects mitotic cell cycle] which results in decreased mitotic G1 phase], in Gingiva, Cell Line, Tumor (PMID 31157515)
- Acetylcysteine inhibits the reaction [[cypermethrin affects negative regulation of mitotic cell cycle] which results in increased mitotic G1 phase], in HL-60 Cells (PMID 29945211)
- Acetylcysteine inhibits the reaction [Aristolochic Acids results in increased mitotic G2 DNA damage checkpoint signaling], in Kidney Tubules, Epithelial Cells, Cell Line (PMID 24792323)
- Acetylcysteine inhibits the reaction [gingerenone A results in decreased mitotic G2/M transition checkpoint], in Breast, MCF-7 Cells (PMID 35326237)
- Acetylcysteine inhibits the reaction [[cypermethrin affects negative regulation of mitotic cell cycle] which results in decreased mitotic S phase], in HL-60 Cells (PMID 29945211)
- Acetylcysteine inhibits the reaction [sodium arsenite results in increased molecular condensate scaffold activity], in HaCaT Cells (PMID 39490166)
- Acetylcysteine inhibits the reaction [[Cadmium co-treated with 2,2',4,4'-tetrabromodiphenyl ether] results in increased necroptotic process], in HEK293 Cells (PMID 37357614)
- Acetylcysteine inhibits the reaction [[Cadmium co-treated with 2,2',4,4'-tetrabromodiphenyl ether] results in increased necroptotic process], in Kidney Tubules, Cell Line (PMID 37357614)
- Acetylcysteine inhibits the reaction [Cadmium results in increased necroptotic process], in HEK293 Cells (PMID 37357614)
- Acetylcysteine inhibits the reaction [Cadmium results in increased necroptotic process], in Kidney Tubules, Cell Line (PMID 37357614)
- Acetylcysteine inhibits the reaction [tert-Butylhydroperoxide results in increased necrotic cell death], in Keratinocytes, Cell Line (PMID 28975372)
- Acetylcysteine inhibits the reaction [Polystyrenes analog results in increased negative regulation of ATP biosynthetic process], in Hep G2 Cells (PMID 37084995)
- [Acetylcysteine results in decreased abundance of Reactive Oxygen Species] inhibits the reaction [N1-(n-butyl)-7-azaisoindigo results in increased negative regulation of ATP biosynthetic process], in A549 Cells (PMID 20865757)
- Acetylcysteine inhibits the reaction [ochratoxin A results in increased negative regulation of cell cycle], in Epithelium (PMID 36058351)
- Acetylcysteine results in increased negative regulation of cell death, in Hep G2 Cells (PMID 33838154)
- Metformin inhibits the reaction [Acetylcysteine results in increased negative regulation of cell death], in Hep G2 Cells (PMID 33838154)
- Acetylcysteine inhibits the reaction [Folic Acid results in increased negative regulation of cell growth], in Cell Line, Tumor (PMID 36354958)
- Acetylcysteine inhibits the reaction [Chlorine results in increased negative regulation of cell migration], in A549 Cells (PMID 35065218)
- Acetylcysteine inhibits the reaction [cypermethrin results in increased negative regulation of cell migration], in Placenta, Chorionic Villi, Trophoblasts, Cell Line (PMID 38582279)
- Acetylcysteine inhibits the reaction [1-Methyl-4-phenylpyridinium results in increased negative regulation of cell population proliferation], in Neural Stem Cells, Cell Line, Tumor (PMID 27957685)
- Acetylcysteine inhibits the reaction [2,2'-azobis(2-amidinopropane) results in increased negative regulation of cell population proliferation], in Skin, Melanocytes, Cell Line, Tumor (PMID 30555576)
- Acetylcysteine inhibits the reaction [2,3,5-trichloro-6-phenyl-(1,4)benzoquinone results in increased negative regulation of cell population proliferation], in HeLa Cells (PMID 30977640)
- Acetylcysteine inhibits the reaction [3-deazaneplanocin results in increased negative regulation of cell population proliferation], in MCF-7 Cells (PMID 32001260)
- Acetylcysteine inhibits the reaction [Acetaminophen results in increased negative regulation of cell population proliferation], in Hep G2 Cells (PMID 26801986)
- Acetylcysteine inhibits the reaction [acetamiprid results in increased negative regulation of cell population proliferation], in Trophoblasts, Cell Line, Transformed (PMID 31935421)
- Acetylcysteine inhibits the reaction [[aristolochic acid I co-treated with aristolochic acid II] results in increased negative regulation of cell population proliferation], in Endothelial Cells, Hybrid Cells (PMID 32119997)
- Acetylcysteine inhibits the reaction [Atovaquone results in increased negative regulation of cell population proliferation], in Kidney, Epithelial Cells, Cell Line, Tumor (PMID 30004155)
- Acetylcysteine inhibits the reaction [Benzalkonium Compounds analog results in increased negative regulation of cell population proliferation], in A549 Cells (PMID 31982400)
- Acetylcysteine inhibits the reaction [butylphen results in increased negative regulation of cell population proliferation], in Keratinocytes, Cells, Cultured (PMID 28836394)
- Acetylcysteine inhibits the reaction [Cetylpyridinium results in increased negative regulation of cell population proliferation], in A549 Cells (PMID 31982400)
- Acetylcysteine inhibits the reaction [cobaltous chloride results in increased negative regulation of cell population proliferation], in Keratinocytes, Cell Line (PMID 29966676)
- Acetylcysteine inhibits the reaction [Copper Sulfate promotes the reaction [Disulfiram results in increased negative regulation of cell population proliferation]], in Prostate, Cell Line, Tumor (PMID 25320179)
- Acetylcysteine inhibits the reaction [cordycepin results in increased negative regulation of cell population proliferation], in Neuroglia, Cell Line, Tumor (PMID 28987792)
- Acetylcysteine inhibits the reaction [cordycepin results in increased negative regulation of cell population proliferation], in Neurons, Cell Line, Tumor (PMID 28987792)
- Acetylcysteine inhibits the reaction [cyfluthrin results in increased negative regulation of cell population proliferation], in Neural Stem Cells, Cell Line, Tumor (PMID 31330490)
- Acetylcysteine inhibits the reaction [Disulfiram results in increased negative regulation of cell population proliferation], in Prostate, Cell Line, Tumor (PMID 25320179)
- Acetylcysteine inhibits the reaction [[fangchinoline co-treated with Cisplatin] results in increased negative regulation of cell population proliferation], in Lung, Cell Line, Tumor (PMID 37689368)
- Acetylcysteine inhibits the reaction [gingerenone A results in increased negative regulation of cell population proliferation], in Breast, MCF-7 Cells (PMID 35326237)
- Acetylcysteine inhibits the reaction [glabridin results in increased negative regulation of cell population proliferation], in Prostate, Cell Line, Tumor (PMID 36029289)
- Acetylcysteine inhibits the reaction [hexabromocyclododecane results in increased negative regulation of cell population proliferation], in Neural Stem Cells, Cell Line, Tumor (PMID 31200309)
- Acetylcysteine inhibits the reaction [hydroquinone results in increased negative regulation of cell population proliferation], in Keratinocytes, Cells, Cultured (PMID 28836394)
- Acetylcysteine inhibits the reaction [isoalantolactone results in increased negative regulation of cell population proliferation], in Esophagus, Epithelial Cells, Cell Line, Tumor (PMID 29800641)
- Acetylcysteine inhibits the reaction [Paraquat results in increased negative regulation of cell population proliferation], in A549 Cells (PMID 31381934)
- Acetylcysteine inhibits the reaction [piperlongumine analog results in increased negative regulation of cell population proliferation], in A549 Cells (PMID 31518571)
- Acetylcysteine inhibits the reaction [piperlongumine results in increased negative regulation of cell population proliferation], in Esophagus, Cell Line, Tumor (PMID 38242274)
- Acetylcysteine inhibits the reaction [sodium arsenite results in increased negative regulation of cell population proliferation], in THP-1 Cells, Macrophages (PMID 31150806)
- Acetylcysteine promotes the reaction [PIK3R1 protein modified form inhibits the reaction [butylphen results in increased negative regulation of cell population proliferation]], in Keratinocytes, Cells, Cultured (PMID 28836394)
- Acetylcysteine promotes the reaction [PIK3R1 protein modified form inhibits the reaction [hydroquinone results in increased negative regulation of cell population proliferation]], in Keratinocytes, Cells, Cultured (PMID 28836394)
- [Acetylcysteine results in decreased abundance of Reactive Oxygen Species] inhibits the reaction [bisphenol A results in increased negative regulation of cell population proliferation], in Retinal Pigment Epithelium, Cell Line (PMID 34664771)
- Acetylcysteine inhibits the reaction [[bisphenol A results in increased negative regulation of estrogen biosynthetic process] which results in decreased abundance of Estradiol], in Placenta, Cell Line (PMID 37944787)
- Acetylcysteine inhibits the reaction [[bisphenol S results in increased negative regulation of estrogen biosynthetic process] which results in decreased abundance of Estradiol], in Placenta, Cell Line (PMID 37944787)
- Acetylcysteine inhibits the reaction [Antimony results in increased negative regulation of glutathione biosynthetic process], in Kidney Cortex, Kidney Tubules, Proximal, Epithelial Cells, Cell Line (PMID 38097005)
- Acetylcysteine inhibits the reaction [ochratoxin A results in increased negative regulation of glutathione biosynthetic process], in Brain, Astrocytes, Cell Line (PMID 38812125)
- [Acetylcysteine results in decreased abundance of Reactive Oxygen Species] inhibits the reaction [Particulate Matter results in increased negative regulation of glutathione peroxidase activity], in Nasal Septum, Epithelium, Cell Line, Tumor (PMID 27246665)
- Acetylcysteine results in increased negative regulation of leukocyte cell-cell adhesion, in U937 Cells, A549 Cells (PMID 29329563)
- Acetylcysteine inhibits the reaction [glabridin results in increased negative regulation of mitochondrial electron transport, NADH to ubiquinone], in Prostate, Cell Line, Tumor (PMID 36029289)
- Acetylcysteine inhibits the reaction [3-monochloropropane-1, 2 diol ester results in increased negative regulation of mitochondrial membrane potential], in Hep G2 Cells (PMID 38408632)
- Acetylcysteine inhibits the reaction [Arsenic Trioxide results in increased negative regulation of mitochondrial membrane potential], in Cell Line, Tumor (PMID 21327864)
- Acetylcysteine inhibits the reaction [Doxorubicin results in increased negative regulation of mitochondrial membrane potential], in Human Umbilical Vein Endothelial Cells (PMID 31066085)
- Acetylcysteine inhibits the reaction [flutriafol results in increased negative regulation of mitochondrial membrane potential], in Hep G2 Cells (PMID 34200939)
- Acetylcysteine inhibits the reaction [Paraquat results in increased negative regulation of mitochondrial membrane potential], in Lymphocytes (PMID 32527420)
- Acetylcysteine inhibits the reaction [Polystyrenes analog results in increased negative regulation of mitochondrial membrane potential], in Hep G2 Cells (PMID 37084995)
- Acetylcysteine inhibits the reaction [[sanguinarine results in increased chemical synthesis of Reactive Oxygen Species] which affects negative regulation of mitochondrial membrane potential], in HCT116 Cells (PMID 23660334)
- Acetylcysteine inhibits the reaction [sodium arsenite affects negative regulation of mitochondrial membrane potential], in Kidney Tubules, Proximal, Epithelial Cells, Cell Line (PMID 24961358)
- Acetylcysteine inhibits the reaction [tetrabromobisphenol A results in increased negative regulation of mitochondrial membrane potential], in Hepatocytes, Cell Line (PMID 30951941)
- Acetylcysteine inhibits the reaction [XBP1 protein inhibits the reaction [Arsenic Trioxide results in increased negative regulation of mitochondrial membrane potential]], in Cell Line, Tumor (PMID 21138464)
- Acetylcysteine inhibits the reaction [XBP1 protein inhibits the reaction [Hydrogen Peroxide results in increased negative regulation of mitochondrial membrane potential]], in Cell Line, Tumor (PMID 21138464)
- Acetylcysteine inhibits the reaction [Zearalenone affects negative regulation of mitochondrial membrane potential], in Bone Marrow, Cell Line, Tumor (PMID 24412706)
- Acetylcysteine inhibits the reaction [2,3,5-trichloro-6-phenyl-(1,4)benzoquinone results in increased negative regulation of mitotic cell cycle], in Hep G2 Cells (PMID 26451628)
- Acetylcysteine inhibits the reaction [alpha-terthienylmethanol results in increased negative regulation of mitotic cell cycle], in Ovary, Cell Line, Tumor (PMID 28506552)
- Acetylcysteine inhibits the reaction [geldanamycin results in increased negative regulation of mitotic cell cycle], in K562 Cells (PMID 24998639)
- Acetylcysteine inhibits the reaction [Particulate Matter results in increased negative regulation of mitotic cell cycle], in Neurons, Cell Line, Tumor (PMID 28153600)
- Acetylcysteine inhibits the reaction [perfluorooctane sulfonic acid results in increased negative regulation of mitotic cell cycle], in A549 Cells (PMID 22976841)
- Acetylcysteine inhibits the reaction [S-dimethylaminoarsino-thiosuccinic acid analog results in increased negative regulation of mitotic cell cycle], in HL-60 Cells (PMID 19468689)
- Acetylcysteine inhibits the reaction [shikonin affects negative regulation of mitotic cell cycle], in Stomach, Cell Line, Tumor (PMID 24463199)
- Acetylcysteine inhibits the reaction [sinularin results in increased negative regulation of mitotic cell cycle], in Gingiva, Cell Line, Tumor (PMID 28548367)
- [Acetylcysteine results in increased susceptibility to bisphenol S] which results in increased negative regulation of mitotic cell cycle, in Precursor Cells, B-Lymphoid, Cell Line, Tumor (PMID 32023790)
- [Acetylcysteine co-treated with N(alpha)-acetyllysine] results in increased negative regulation of monooxygenase activity, in Microsomes, Liver (PMID 28726718)
- [[Acetylcysteine co-treated with N(alpha)-acetyllysine] results in increased negative regulation of monooxygenase activity] which results in decreased oxidation of Dextromethorphan, in Microsomes, Liver (PMID 28726718)
- [[[Acetylcysteine co-treated with N(alpha)-acetyllysine] results in increased negative regulation of monooxygenase activity] which results in decreased oxidation of Dextromethorphan] which results in decreased chemical synthesis of Dextrorphan, in Microsomes, Liver (PMID 28726718)
- [[Acetylcysteine co-treated with N(alpha)-acetyllysine] results in increased negative regulation of monooxygenase activity] which results in decreased oxidation of Mephenytoin, in Microsomes, Liver (PMID 28726718)
- [[[Acetylcysteine co-treated with N(alpha)-acetyllysine] results in increased negative regulation of monooxygenase activity] which results in decreased oxidation of Mephenytoin] which results in decreased chemical synthesis of 4-hydroxymephenytoin, in Microsomes, Liver (PMID 28726718)
- [[Acetylcysteine co-treated with N(alpha)-acetyllysine] results in increased negative regulation of monooxygenase activity] which results in decreased oxidation of Midazolam, in Microsomes, Liver (PMID 28726718)
- [[[Acetylcysteine co-treated with N(alpha)-acetyllysine] results in increased negative regulation of monooxygenase activity] which results in decreased oxidation of Midazolam] which results in decreased chemical synthesis of 1-hydroxymethylmidazolam, in Microsomes, Liver (PMID 28726718)
- [[Acetylcysteine co-treated with N(alpha)-acetyllysine] results in increased negative regulation of monooxygenase activity] which results in decreased oxidation of Tacrine, in Microsomes, Liver (PMID 28726718)
- [[[Acetylcysteine co-treated with N(alpha)-acetyllysine] results in increased negative regulation of monooxygenase activity] which results in decreased oxidation of Tacrine] which results in decreased chemical synthesis of velnacrine, in Microsomes, Liver (PMID 28726718)
- [[Acetylcysteine co-treated with N(alpha)-acetyllysine] results in increased negative regulation of monooxygenase activity] which results in decreased oxidation of Testosterone, in Microsomes, Liver (PMID 28726718)
- [[[Acetylcysteine co-treated with N(alpha)-acetyllysine] results in increased negative regulation of monooxygenase activity] which results in decreased oxidation of Testosterone] which results in decreased chemical synthesis of 6 beta-hydroxytestosterone, in Microsomes, Liver (PMID 28726718)
- [[Acetylcysteine co-treated with N(alpha)-acetyllysine] results in increased negative regulation of monooxygenase activity] which results in decreased oxidation of Warfarin, in Microsomes, Liver (PMID 28726718)
- [[[Acetylcysteine co-treated with N(alpha)-acetyllysine] results in increased negative regulation of monooxygenase activity] which results in decreased oxidation of Warfarin] which results in decreased chemical synthesis of 7-hydroxywarfarin, in Microsomes, Liver (PMID 28726718)
- Acetylcysteine results in increased negative regulation of monooxygenase activity, in Microsomes, Liver (PMID 28726718)
- [Acetylcysteine results in increased negative regulation of monooxygenase activity] which results in decreased oxidation of Dextromethorphan, in Microsomes, Liver (PMID 28726718)
- [[Acetylcysteine results in increased negative regulation of monooxygenase activity] which results in decreased oxidation of Dextromethorphan] which results in decreased chemical synthesis of Dextrorphan, in Microsomes, Liver (PMID 28726718)
- [Acetylcysteine results in increased negative regulation of monooxygenase activity] which results in decreased oxidation of Mephenytoin, in Microsomes, Liver (PMID 28726718)
